Sensory axonal peripheral neuropathy leads to Increased Mortality
Key event relationship 2657, AOP-Wiki
Upstream event: Sensory axonal peripheral neuropathy
Downstream event: Increased Mortality

Part of:
- Inhibition of AChE and activation of CYP2E1 leading to sensory axonal peripheral neuropathy and mortality (AOP 450)